Pathway figure: Pathways and networks related to chondrocyte proteins identified by proteomics as altered by GS and/or CS
Paper: Pharmacoproteomic study of the effects of chondroitin and glucosamine sulfate on human articular chondrocytes. Valentina Calamia, et al. Arthritis Res Ther. 2010;12(4):R138-R138. PMC2945029, Figure 6
Automatic matches of the figure's words to Homo sapiens gene names (unchecked): HSPB1, ANXA1, PDIA3, ANXA2, SOD2, ACTB, ANXA5, GSTP1, PGK1, ALDOA, PGAM1

Caption: Pathways and networks related to chondrocyte proteins identified by proteomics as altered by GS and/or CS. Pathway Studio software was used to map the identified proteins into characterized human pathways and networks that associate proteins based on known protein-protein interactions, mRNA expression studies and other previously described biochemical interactions. Abbreviations are shown as in Table . Most of the proteins modulated by GS belong to the unfolded protein response (UPR) system, while CS seems to affect mainly energy production (glycolysis) and metabolic pathways.
